Examples of essential and pathway gapfilling results performed on the A
High-throughput comparison, functional annotation, and metabolic modeling of plant genomes using the PlantSEED resource. Samuel M. D. Seaver, et al. Proc Natl Acad Sci U S A. 2014 Jul 1;111(26):9645-9650. PMC4084441, Fig. 3

Examples of essential and pathway gapfilling results performed on the A. thaliana metabolic reconstruction generated by PlantSEED. (A) Essential gapfilling identified and filled the necessary reactions for the biosynthesis pathway of campesterol (all reactions shown are gap-filling reactions). This sterol is a biomass component, but its biosynthesis is not yet covered in PlantSEED subsystems. The missing reactions were added from the “Plant sterol biosynthesis” pathway in AraCyc (PWY-2541; boxes outlined in red) and the “Steroid biosynthesis” pathway in KEGG (map00100; boxes outlined in green). (B) Pathway gapfilling identified and filled a gap in the biosynthesis pathway of porphobilinogen. The tRNAGlu and glutamyl-tRNAGlu compounds in the original AraCyc representation of this pathway (boxes outlined in red) were excluded from the model because of their lack of molecular formulas, leaving the porphobilinogen pathway incomplete. The process focused on activating reaction–gene associations further downstream, such as AT1G50170 annotated as “uroporphyrinogen-III methyltransferase (EC 2.1.1.107)” () and identified an alternative version of this pathway in which the undefined intermediates were lumped out (box outlined in green), completing the pathway and enabling biosynthesis of many heme-like compounds.
